Organism: Vibrio campbellii (strain ATCC BAA-1116)

Sub-pathway: D-glyceraldehyde 3-phosphate and acetaldehyde from 2-deoxy-alpha-D-ribose 1-phosphate
Step 1 of 2: Phosphopentomutase, gene deoB (VIBHAR_03375), UniProt A7MUW4, EC 5.4.2.7
  2-deoxy-alpha-D-ribose 1-phosphate = 2-deoxy-D-ribose 5-phosphate [RHEA:27658]
  alpha-D-ribose 1-phosphate = D-ribose 5-phosphate [RHEA:18793]
  Cofactors: Mn(2+)
  Location: Cytoplasm
  Evidence for the pathway: by sequence model
Step 2 of 2: Deoxyribose-phosphate aldolase, gene deoC (VIBHAR_03377), UniProt A7MUW7, EC 4.1.2.4
  2-deoxy-D-ribose 5-phosphate = D-glyceraldehyde 3-phosphate + acetaldehyde [RHEA:12821]
  Location: Cytoplasm
  Function: Catalyzes a reversible aldol reaction between acetaldehyde and D-glyceraldehyde 3-phosphate to generate 2-deoxy-D-ribose 5-phosphate.
  Evidence for the pathway: by sequence model

Pathway: 2-deoxy-D-ribose 1-phosphate degradation (carbohydrate degradation) in Vibrio campbellii (strain ATCC BAA-1116).
